Hexokinase and mTORC1 cooperate to sense disequilibrium between glucose uptake and utilization and direct the balance of cell growth and autophagy to maintain cellular homeostasis
Too sweet for autophagy: hexokinase inhibition of mTORC1 activates autophagy. Mondira Kundu. Mol Cell. 2014 Feb 20;53(4):517-518. PMC4106709, F1

Hexokinase and mTORC1 cooperate to sense disequilibrium between glucose uptake and utilization and direct the balance of cell growth and autophagy to maintain cellular homeostasis. When intracellular glucose concentrations are limiting, Hexokinase-II (HK-II) binds mTORC1 and inhibits its activity, suppressing cell growth and promoting autophagy. By contrast, when glucose uptake exceeds the rate of metabolism through one of three pathways (glycolysis, glycogen synthesis and/or pentose phosphate pathway), the accumulation of G6P disrupts the interaction between HK-II and mTORC1 to promote cell growth and suppress autophagy.
